MIBiG BGC0001361: sodorifen

Organism: Serratia plymuthica 4Rx13 (NCBI taxon 682634)
Biosynthetic class: terpene
Locus: CP006250.1, positions 2257658-2262237
Annotation: completeness unknown, quality questionable.

Compounds
- sodorifen: C16H26, 218.2035 Da; SMILES C[C@@H]1C(=C)[C@@H]([C@@]2(C([C@]1(C(=C2C)C)C)C)C)C; database ids pubchem:46187193

Genes, in cluster order
- SOD_c20750 (AGO55049.1; 384 aa, - strand): putative terpene cyclase. predicted role: biosynthetic; domains Terpene_synth_C
- SOD_c20760 (AGO55050.1; 325 aa, - strand): hypothetical protein. predicted role: biosynthetic, additional; domain order oMT
- dxs (SOD_c20770, AGO55051.1; 612 aa, - strand): 1-deoxy-D-xylulose-5-phosphate synthase Dxs. predicted role: biosynthetic, additional; domains DXP_synthase_N; EC 2.2.1.7
- SOD_c20780 (AGO55052.1; 179 aa, - strand): hypothetical protein

References: PMID 27231241, PMID 27242752